EC 4.1.99.11: benzylsuccinate synthase (BRENDA) (part 2 of 2)
Reaction: benzylsuccinate = Toluene + fumarate

Protein in Azoarcus sp. CIB: I6LHT8 (alpha-subunit) [Heider 2016]
Reaction and mechanism in Azoarcus sp. CIB: benzylsuccinate = toluene + fumarate (DFT model of the reaction mechanism of BSS, mechanistic modeling) [Heider 2016]
Natural substrates and products in Azoarcus sp. CIB: toluene + fumarate -> benzylsuccinate [Heider 2016]
Function in Azoarcus sp. CIB: evolution (enzyme BSS is a member of the glycyl radical enzyme (GRE) family. Structure and function of benzylsuccinate synthase and related fumarate-adding glycyl radical enzymes, phylogenetic analysis, overview) [Heider 2016]; enzyme structure and structure-based mechanistic models, overview. The QM cluster model contains whole or fragmented side chains of nine active site amino acids surrounding the bound substrates, Glu189, Tyr197, Ser199, Ile384, Leu391, Leu492, Cys493, Arg508, and Val709 [Heider 2016]
Subunits in Azoarcus sp. CIB: the enzyme has a trimeric structure of alpha-, beta- and gamma subunits. Structure comparisons of BSS enzymes and BSS-like fumarate-adding enzymes (FAEs) [Heider 2016]
Cloning in Azoarcus sp. CIB: gene order of all known bss operons is bssDCAB, starting with the gene for the activating enzyme and followed by those for the gamma-, alpha- and beta-subunits, phylogenetic analysis [Heider 2016]
Names used in Azoarcus sp. CIB: BSS [Heider 2016]

Protein in Geobacter metallireducens: bssA (Q39VF1) (gene bssA) [Kuemmel 2013]
Natural substrates and products in Geobacter metallireducens: benzylsuccinate -> toluene + fumarate [Kuemmel 2013]
Specific activity in Geobacter metallireducens: 0.015 µmol/min/mg (cell extract, pH 7.5, 30°C) [Kuemmel 2013]
pH optimum in Geobacter metallireducens: 7.5 (assay at) [Kuemmel 2013]
Temperature optimum in Geobacter metallireducens: 30 °C (assay at) [Kuemmel 2013]
Cloning in Geobacter metallireducens: gene bssA, phylogenetic analysis [Kuemmel 2013]
Names used in Geobacter metallireducens: BSSA [Kuemmel 2013]

Protein in Georgfuchsia toluolica: studied in [Weelink 2009]
Substrates and products in Georgfuchsia toluolica: toluene + fumarate -> benzylsuccinate [Weelink 2009]
Function in Georgfuchsia toluolica: metabolism (BSSA gene encoding the alpha-subunit of Bss from a novel taxon of the Betaproteobacteria catalyzes the first step in anaerobic toluene degradation) [Weelink 2009]
Source tissue in Georgfuchsia toluolica: from a polluted aquifer [Weelink 2009]
Names used in Georgfuchsia toluolica: benzylsuccinate synthase A [Weelink 2009]; BSSA [Weelink 2009]

Protein in Escherichia coli: studied in [Hilberg 2012]
Metals and ions in Escherichia coli: [4Fe-4S] center ([4 Fe-4S] clusters in benzylsuccinate synthase are identified via EPR and Mossbauer spectroscopy) [Hilberg 2012]
Cloning in Escherichia coli: expressed in Escherichia coli as a Strep-tagged fusion protein [Hilberg 2012]
Purification in Escherichia coli: using a Strep-Tactin Superflow column [Hilberg 2012]
Names used in Escherichia coli: (R)-benzylsuccinate synthase [Hilberg 2012]; BSS [Hilberg 2012]

Protein in Clostridia: related to Desulfosporosinus sp. [Winderl 2010]
Substrates and products in Clostridia: toluene + fumarate -> benzylsuccinate (on incubation of fresh sediments with (13)C(7)-toluene, the production of both sulfide and (13)CO(2) is coupled to the (13)C-labeling of DNA of microbes related to Desulfosporosinus spp. within the Peptococcaceae (Clostridia)) [Winderl 2010]
Function in Clostridia: physiological function (a novel benzylsuccinate synthase alpha-subunit (bssA) sequence type in sedimentary microbial community originating from a tar-oil-contaminated aquifer at a former coal gasification plant) [Winderl 2010]
Names used in Clostridia: benzylsuccinate synthase [Winderl 2010]; BSS [Winderl 2010]

Protein in Desulfobacula toluolica / Desulfotomaculum sp. / Geobacter grbiciae / Geobacter sp.: studied in [Winderl 2007]
Natural substrates and products in Desulfobacula toluolica / Desulfotomaculum sp. / Geobacter grbiciae / Geobacter sp.: toluene + fumarate -> benzylsuccinate (first step in the anaerobic degradation pathway of toluene) [Winderl 2007]
Oxidation stability in Desulfobacula toluolica / Desulfotomaculum sp. / Geobacter grbiciae / Geobacter sp.: extremely oxygen sensitive [Winderl 2007]
Application in Desulfobacula toluolica / Desulfotomaculum sp. / Geobacter grbiciae / Geobacter sp.: target for the detection of toluene degrading organisms in environmental samples [Winderl 2007]

Protein in Blastochloris sulfoviridis: studied in [Vogt 2008]
Natural substrates and products in Blastochloris sulfoviridis: toluene + fumarate -> benzylsuccinate [Vogt 2008]
Application in Blastochloris sulfoviridis: environmental protection (toluene is a widespread contaminant and can be degraded under anoxic conditions, catalyzed by benzylsuccinate synthase) [Vogt 2008]
Names used in Blastochloris sulfoviridis: benzylsuccinate synthase [Vogt 2008]

Protein in Desulfotomaculum: eubacteria, part of a methanogenic consortium [Beller 2000]
Natural substrates and products in Desulfotomaculum: toluene + fumarate -> benzylsuccinate [Beller 2000]
Specific activity in Desulfotomaculum: 0.016 µmol/min/mg [Beller 2000]

Protein in Methanospirillum sp. / Methanothrix sp.: archae, part of a methanogenic consortium [Beller 2000]
Natural substrates and products in Methanospirillum sp. / Methanothrix sp.: toluene + fumarate -> benzylsuccinate [Beller 2000]
Specific activity in Methanospirillum sp. / Methanothrix sp.: 0.016 µmol/min/mg [Beller 2000]

Protein in Thauera aromatica T1: enzyme encoded as part of the tutE tutFDGH gene cluster [Bhandare 2006]
Natural substrates and products in Thauera aromatica T1: toluene + fumarate -> benzylsuccinate (first step in the anaerobic degradation pathway of toluene) [Bhandare 2006]

Protein in Desulfotomaculum sp. OX39 / Geobacter sp. TMJ1: studied in [Winderl 2007]
Natural substrates and products in Desulfotomaculum sp. OX39 / Geobacter sp. TMJ1: toluene + fumarate -> benzylsuccinate (first step in the anaerobic degradation pathway of toluene) [Winderl 2007]

Names used in unnamed organism: benzylsuccinate synthase uncultured delta proteobacterium toluene-activating enzyme uncultured delta proteobacterium [Musat 2009]
Organism in unnamed organism: uncultured delta proteobacterium [Musat 2009]

Protein in Georgfuchsia toluolica G5G6: studied in [Weelink 2009]
Substrates and products in Georgfuchsia toluolica G5G6: toluene + fumarate -> benzylsuccinate [Weelink 2009]

Protein in Desulfosarcina cetonica DSM 7267: A2TBP7 (gene bssA) [Kuemmel 2013]
Natural substrates and products in Desulfosarcina cetonica DSM 7267: benzylsuccinate -> toluene + fumarate [Kuemmel 2013]

Protein in Geobacter metallireducens GS-15 / ATCC 53774 / DSM 7210: bssA (Q39VF1) (gene bssA) [Kuemmel 2013]
Natural substrates and products in Geobacter metallireducens GS-15 / ATCC 53774 / DSM 7210: benzylsuccinate -> toluene + fumarate [Kuemmel 2013]

Protein in no activity in Dechloromonas aromatica: RCB [Salinero 2009]

References:
[Beller 2000] Beller, H.R.; Edwards, E.A. Anaerobic toluene activation by benzylsuccinate synthase in a highly enriched methanogenic culture (2000), Appl. Environ. Microbiol., 66, 5503-5505.
[Bhandare 2006] Bhandare, R.; Calabro, M.; Coschigano, P.W. Site-directed mutagenesis of the Thauera aromatica strain T1 tutE tutFDGH gene cluster (2006), Biochem. Biophys. Res. Commun., 346, 992-998.
[Winderl 2007] Winderl, C.; Schaefer, S.; Lueders, T. Detection of anaerobic toluene and hydrocarbon degraders in contaminated aquifers using benzylsuccinate synthase (bssA) genes as a functional marker (2007), Environ. Microbiol., 9, 1035-1046.
[Musat 2009] Musat, F.; Galushko, A.; Jacob, J.; Widdel, F.; Kube, M.; Reinhardt, R.; Wilkes, H.; Schink, B.; Rabus, R. Anaerobic degradation of naphthalene and 2-methylnaphthalene by strains of marine sulfate-reducing bacteria (2009), Environ. Microbiol., 11, 209-219.
[Vogt 2008] Vogt, C.; Cyrus, E.; Herklotz, I.; Schlosser, D.; Bahr, A.; Herrmann, S.; Richnow, H.H.; Fischer, A. Evaluation of toluene degradation pathways by two-dimensional stable isotope fractionation (2008), Environ. Sci. Technol., 42, 7793-7800.
[Salinero 2009] Salinero, K.; Keller, K.; Feil, W.; Feil, H.; Trong, S.; Di Bartolo, G.; Lapidus, A. Metabolic analysis of the soil microbe Dechloromonas aromatica str. RCB: Indications of a surprisingly complex life-style and cryptic anaerobic pathways for aromatic degradation (2009), BMC Genomics, 10, 351.
[Weelink 2009] Weelink, S.A.; van Doesburg, W.; Saia, F.T.; Rijpstra, W.I.; Roeling, W.F.; Smidt, H.; Stams, A.J. A strictly anaerobic betaproteobacterium Georgfuchsia toluolica gen. nov., sp. nov. degrades aromatic compounds with Fe(III), Mn(IV) or nitrate as an electron acceptor (2009), FEMS Microbiol. Ecol., 70, 575-585.
[Winderl 2010] Winderl, C.; Penning, H.; Netzer, F.V.; Meckenstock, R.U.; Lueders, T. DNA-SIP identifies sulfate-reducing Clostridia as important toluene degraders in tar-oil-contaminated aquifer sediment (2010), ISME J., 4, 1314-1325.
[Hilberg 2012] Hilberg, M.; Pierik, A.J.; Bill, E.; Friedrich, T.; Lippert, M.L.; Heider, J. Identification of FeS clusters in the glycyl-radical enzyme benzylsuccinate synthase via EPR and Moessbauer spectroscopy (2012), J. Biol. Inorg. Chem., 17, 49-56.
[Kuemmel 2013] Kuemmel, S.; Kuntze, K.; Vogt, C.; Boll, M.; Heider, J.; Richnow, H.H. Evidence for benzylsuccinate synthase subtypes obtained by using stable isotope tools (2013), J. Bacteriol., 195, 4660-4667.
[Heider 2016] Heider, J.; Szaleniec, M.; Martins, B.M.; Seyhan, D.; Buckel, W.; Golding, B.T. Structure and function of benzylsuccinate synthase and related fumarate-adding glycyl radical enzymes (2016), J. Mol. Microbiol. Biotechnol., 26, 29-44 .